Ortholog: protein zwilch
KEGG ortholog K11579
Symbol: ZWILCH

Functional classification
- KEGG Orthology (KO) > Brite Hierarchies > Protein families: genetic information processing > Chromosome and associated proteins
- Chromosome and associated proteins > Eukaryotic type > Centromeric chromatin formation proteins > SAC (spindle assembly checkpoint) factors > Motor proteins > RZZ complex

Genes in model organisms
- Homo sapiens (human): ZWILCH
- Mus musculus (house mouse): Zwilch
- Drosophila melanogaster (fruit fly): Zwilch
- Rattus norvegicus (rat): Zwilch
- Danio rerio (zebrafish): zwilch

References
- Kops GJ et al. ZW10 links mitotic checkpoint signaling to the structural kinetochore. J Cell Biol 169:49-60 (2005) PMID:15824131
